Pathway: AMP biosynthesis via de novo pathway
Organism: Buchnera aphidicola subsp. Schizaphis graminum (strain Sg)

Class: Purine metabolism

Sub-pathway: AMP from IMP
Step 1 of 2: Adenylosuccinate synthetase, gene purA (BUsg_546), UniProt Q8K916, EC 6.3.4.4
  IMP + L-aspartate + GTP = N(6)-(1,2-dicarboxyethyl)-AMP + GDP + phosphate + 2 H(+) [RHEA:15753]
  Cofactors: Mg(2+)
  Location: Cytoplasm
  Evidence for the pathway: by sequence model
Step 2 of 2: Adenylosuccinate lyase, gene purB (BUsg_253), UniProt Q8K9Q7, EC 4.3.2.2
  N(6)-(1,2-dicarboxyethyl)-AMP => fumarate + AMP [RHEA:16853]
  (2S)-2-[5-amino-1-(5-phospho-beta-D-ribosyl)imidazole-4-carboxamido]succinate => 5-amino-1-(5-phospho-beta-D-ribosyl)imidazole-4-carboxamide + fumarate [RHEA:23920]
  Function: Catalyzes two reactions in de novo purine nucleotide biosynthesis. Catalyzes the breakdown of 5-aminoimidazole- (N-succinylocarboxamide) ribotide (SAICAR or 2-[5-amino-1-(5-phospho-beta-D-ribosyl)imidazole-4-carboxamido]succinate) to 5-aminoimidazole-4-carboxamide ribotide (AICAR or 5-amino-1-(5-phospho-beta-D-ribosyl)imidazole-4-carboxamide) and fumarate, and of adenylosuccinate (ADS or N(6)-(1,2-dicarboxyethyl)-AMP) to adenosine monophosphate (AMP) and fumarate.
